Pathway: D-alanine biosynthesis
Organism: Francisella tularensis subsp. tularensis (strain SCHU S4 / Schu 4)

Class: Amino-acid biosynthesis

Sub-pathway: D-alanine from L-alanine
Step 1 of 1: Alanine racemase, gene alr (FTT_0573), UniProt Q5NH94, EC 5.1.1.1
  L-alanine = D-alanine [RHEA:20249]
  Cofactors: pyridoxal 5'-phosphate
  Evidence for the pathway: by sequence model
